# cis-1,4-Polyisoprene
KEGG compound C02321
Also called: Rubber particle; Rubber; Rubber (all-cis)

Properties:
Formula: (C5H8)n

Reactions:
n Isopentenyl diphosphate <=> cis-1,4-Polyisoprene + n Diphosphate (R03917, EC 2.5.1.20)
cis-1,4-Polyisoprene + n Oxygen <=> n (4Z,8Z)-4,8-Dimethyl-12-oxotrideca-4,8-dienal (R11999, EC 1.13.11.85)

Pathways:
Terpenoid backbone biosynthesis (map00900)

Classification:
Phytochemical compounds > Terpenoids > Others > Polyterpenoids

Comment:
Generic compound in reaction hierarchy

Cross-references:
CAS: 9003-31-0
PubChem: 5374
ChEBI: 28798
